# Fur - Bacillales

Organism: Bacillales
Source: RegPrecise 3
Regulator type: Transcription factor
Regulation mode: repressor
Genomes: Bacillus clausii KSM-K16 (24 genes); Oceanobacillus iheyensis HTE831 (22 genes); Bacillus subtilis subsp. subtilis str. 168 (49 genes); Bacillus cereus ATCC 14579 (39 genes); Geobacillus kaustophilus HTA426 (4 genes); Bacillus halodurans C-125 (30 genes); Bacillus licheniformis DSM 13 (51 genes); Bacillus pumilus SAFR-032 (35 genes); Paenibacillus sp. JDR-2 (15 genes); Bacillus amyloliquefaciens FZB42 (36 genes); Anoxybacillus flavithermus WK1 (7 genes)
Most common sites: ATTGAAAATGATTATCAAT, ATTGATAATGATTATCAAT, AATGATAATCATTTTCAAT, ATTGATAATGATTATCATT, TGTGATAAGCATTCTCAAT, ATTGATAATAGTTATCAAT

Regulated gene orthologs, most conserved first:
- fur (Transcriptional regulator for iron transport and metabolism, Fur family): 9 of 11 genomes (ABC1780, OB1849, BC4091, GK2317, BH1527, BLi02503, BPUM_2084, Pjdr2_1270, RBAM_021640)
- yfhC (Putative nitroreductase family protein): 8 of 11 genomes (ABC0928, OB0528, BSU08480, BC0786, BH0303, BLi00873, BPUM_0791, RBAM_008550)
- yclN (Iron compound ABC uptake transporter permease protein): 8 of 11 genomes (ABC2895, OB0539, BSU03800, BC5105, BH1025, BLi00463, BPUM_0984, RBAM_004050)
- yclO (Iron compound ABC uptake transporter permease protein): 8 of 11 genomes (ABC2894, OB0540, BSU03810, BC5104, BH1026, BLi00464, BPUM_0985, RBAM_004060)
- yclP (Iron compound ABC uptake transporter ATP-binding protein): 8 of 11 genomes (ABC2893, OB0541, BSU03820, BC5103, BH1027, BLi00465, BPUM_0986, RBAM_004070)
- yclQ (Iron compound ABC uptake transporter substrate-binding protein): 8 of 11 genomes (ABC2892, OB0542, BSU03830, BC5106, BH1028, BLi00466, BPUM_0987, RBAM_004080)
- fhuB (Ferrichrome transport system permease protein FhuB (TC 3.A.1.14.3)): 8 of 11 genomes (ABC1082, OB0452, BSU33310, BC5383, BH1083, BLi03521, BPUM_2992, RBAM_030430)
- fhuG (Ferrichrome transport system permease protein FhuG): 8 of 11 genomes (ABC1083, OB0453, BSU33300, BC5382, BH1082, BLi03520, BPUM_2991, RBAM_030420)
- fhuC (Ferrichrome transport ATP-binding protein FhuC (TC 3.A.1.14.3)): 8 of 11 genomes (ABC1084, BSU33290, BC5381, BH1081, BLi03519, BPUM_2990, Pjdr2_5637, RBAM_030410)
- feuA (Fe3+-bacillibactin ABC transporter substrate-binding protein): 7 of 11 genomes (ABC3487, OB0710, BSU01630, BC3738, BLi03906, BPUM_3701, RBAM_002120)
- yusV (Iron(III)-siderophore transporter (ATP binding component)): 7 of 11 genomes (OB0450, BSU32940, BLi03472, BPUM_2949, Pjdr2_4368, RBAM_030060, Aflv_1269)
- ykuP (Flavodoxin): 7 of 11 genomes (BSU14170, BC1376, BLi01631, BPUM_1314, Pjdr2_0482, RBAM_013940, Aflv_1475)
- yumC (Ferredoxin--NADP reductase 2): 6 of 11 genomes (ABC2925, OB2351, BSU32110, BLi03393, BPUM_2873, RBAM_029160)
- ykuN (Flavodoxin): 6 of 11 genomes (ABC1100, BSU14150, BC3541, BLi01629, BPUM_1312, RBAM_013920)
- feuB (Fe3+-bacillibactin ABC transporter permease): 6 of 11 genomes (ABC3486, OB0709, BSU01620, BC3737, BLi03905, RBAM_002110)
- besA (Trilactone hydrolase [bacillibactin] siderophore): 6 of 11 genomes (ABC3484, OB0706, BSU32010, BC3734, BLi03903, RBAM_029060)
- fer (Ferredoxin): 6 of 11 genomes (BSU23040, BC1483, BLi02443, BPUM_2037, RBAM_021190, Aflv_1057)
- ywjA (Multidrug resistance ABC transporter ATP-binding and permease protein): 6 of 11 genomes (BSU37230, BC5182, BH3891, BPUM_3379, Pjdr2_0424, RBAM_034370)
- rhbC (Rhizobactin siderophore biosynthesis protein): 5 of 11 genomes (ABC1947, BC1978, BH2622, BLi01185, BPUM_1021)
- ycgT (Thioredoxin reductase (EC 1.8.1.9)): 5 of 11 genomes (ABC0094, BSU03270, BPUM_0777, Pjdr2_3247, RBAM_003480)
- dhbA (2,3-dihydro-2,3-dihydroxybenzoate dehydrogenase (EC 1.3.1.28)): 5 of 11 genomes (OB0954, BSU32000, BC2302, BLi03902, RBAM_029050)
- dhbC (Isochorismate synthase (EC 5.4.4.2)): 5 of 11 genomes (OB0955, BSU31990, BC2303, BLi03901, RBAM_029040)
- dhbE (2,3-dihydroxybenzoate-AMP ligase (EC 2.7.7.58)): 5 of 11 genomes (OB0956, BSU31980, BC2304, BLi03900, RBAM_029030)
- dhbB (Isochorismatase (EC 3.3.2.1)): 5 of 11 genomes (OB0957, BSU31970, BC2305, BLi03899, RBAM_029020)
- dhbF (Siderophore 2,3-dihydroxybenzoate-glycine-threonine trimeric ester bacillibactin synthetase): 5 of 11 genomes (OB0958, BSU31960, BC2306, BLi03898, RBAM_029010)
- ypbR (Putative GTP-binding protein): 5 of 11 genomes (BSU22030, BC1572, BLi02343, BPUM_1939, RBAM_020180)
- ykuO (BNR-repeat containing protein): 5 of 11 genomes (BSU14160, BC3540, BLi01630, BPUM_1313, RBAM_013930)
- yfiZ (Iron(III) siderophore transport permease): 5 of 11 genomes (BSU08450, GK1459, BLi03474, Pjdr2_4366, Aflv_1267)
- yxeB (Fe3+-hydroxamate ABC transporter substrate-binding protein): 4 of 11 genomes (ABC3476, BSU39610, BLi04262, RBAM_036560)
- btr (Transcriptional regulator of Fe-bacillibactin uptake, AraC family): 4 of 11 genomes (ABC3488, BSU01640, BPUM_3700, RBAM_002130)
- feuC (Fe3+-bacillibactin ABC transporter permease): 4 of 11 genomes (ABC3485, BSU01610, BLi03904, RBAM_002100)
- yetG (Putative monooxygenase): 4 of 11 genomes (ABC1946, BC2969, BH3883, RBAM_007300)
- ydbN (Hypothetical protein): 4 of 11 genomes (BSU04530, BLi00541, BPUM_0425, RBAM_004860)
- fhuD (Ferrichrome-binding periplasmic protein precursor (TC 3.A.1.14.3)): 4 of 11 genomes (BSU33320, BLi02658, BPUM_2994, RBAM_030440)
- yhfQ (Putative iron(III) dicitrate-binding lipoprotein): 4 of 11 genomes (BSU10330, BLi01111, Pjdr2_0383, RBAM_010510)
- yfhA (Iron(III) siderophore transport permease): 4 of 11 genomes (BSU08460, BLi03473, Pjdr2_4367, Aflv_1268)
- feoA (Ferrous iron uptake system protein A): 4 of 11 genomes (BC4807, GK1849, BLi04266, Aflv_0305)
- nasE (Nitrite reductase [NAD(P)H] small subunit (EC 1.7.1.4)): 3 of 11 genomes (BSU03290, BC2135, BH0614)
- ybbA (Putative iron-chelator esterase): 3 of 11 genomes (BSU01600, BPUM_3702, RBAM_002090)
- yfiY (ABC-type Fe3+-siderophore transport system, periplasmic iron-binding component): 3 of 11 genomes (BSU08440, BC0616, BLi03475)
- yfmD (Iron-dicitrate ABC transporter (permease)): 3 of 11 genomes (BSU07510, BLi01112, Pjdr2_0382)
- yfmE (Iron-dicitrate ABC transporter (permease)): 3 of 11 genomes (BSU07500, BLi01113, Pjdr2_0381)
- miaB ((dimethylallyl)adenosine tRNA methylthiotransferase): 3 of 11 genomes (BSU17010, BLi01925, RBAM_016850)
- ymcA (Uncharacterized protein involved in biofilm formation): 3 of 11 genomes (BSU17020, BLi01926, RBAM_016860)
- nikA (Nickel ABC transporter, periplasmic nickel-binding protein NikA (TC 3.A.1.5.3)): 3 of 11 genomes (BH0567, BLi02811, BPUM_3070)
- nikB (Nickel transport system permease protein NikB (TC 3.A.1.5.3)): 3 of 11 genomes (BH0568, BLi02812, BPUM_3069)
- nikC (Nickel transport system permease protein NikC (TC 3.A.1.5.3)): 3 of 11 genomes (BH0569, BLi02813, BPUM_3068)
- nikD (Nickel transport ATP-binding protein NikD (TC 3.A.1.5.3)): 3 of 11 genomes (BH0570, BLi02814, BPUM_3067)
- nikE (Nickel transport ATP-binding protein NikE (TC 3.A.1.5.3)): 3 of 11 genomes (BH0571, BLi02815, BPUM_3066)
- dat (Siderophore biosynthesis diaminobutyrate--2-oxoglutarate aminotransferase (EC 2.6.1.76)): 3 of 11 genomes (BH2624, BLi01183, BPUM_1019)
- ddc (Siderophore biosynthesis L-2,4-diaminobutyrate decarboxylase): 3 of 11 genomes (BH2623, BLi01184, BPUM_1020)
- rhbD (Siderophore synthetase small component, acetyltransferase): 3 of 11 genomes (BH2621, BLi01186, BPUM_1022)
- iucD (Possible L-lysine 6-monooxygenase (NADPH)): 3 of 11 genomes (BH2620, BLi01187, BPUM_1023)
- rhbF (Siderophore synthetase component, ligase): 3 of 11 genomes (BH2618, BLi01188, BPUM_1024)
- fecC (Iron(III) dicitrate transport system permease protein): 2 of 11 genomes (OB0708, BC3736)
- fecE (Iron(III) dicitrate transport ATP-binding protein): 2 of 11 genomes (OB0707, BC3735)
- nasF (Uroporphyrinogen-III methyltransferase (EC 2.1.1.107) / Uroporphyrinogen-III synthase (EC 4.2.1.75)): 2 of 11 genomes (BSU03280, BC2134)
- efeU (ferrous ion permease): 2 of 11 genomes (BSU38280, Pjdr2_0997)
- efeM (lipoprotein binding ferrous or ferric iron for transport): 2 of 11 genomes (BSU38270, Pjdr2_0995)
- efeN (iron-dependent peroxidase convert ferric iron into ferrous iron): 2 of 11 genomes (BSU38260, Pjdr2_0996)
- exlX (Extracellular endoglucanase precursor (expansin)): 2 of 11 genomes (BSU18630, BLi02271)
- yusU (Hypothetical protein): 2 of 11 genomes (BSU32930, BLi03470)
- OB0259 (Iron ABC transporter permease): 1 of 11 genomes (OB0259)
- yfmC (Iron-dicitrate ABC transporter (binding lipoprotein)): 1 of 11 genomes (BSU07520)
- yfmF (Iron-dicitrate ABC transporter (ATP-binding protein)): 1 of 11 genomes (BSU07490)
- ywjB (Putative oxidoreductase): 1 of 11 genomes (BSU37220)
- nasB (Nitrite reductase [NAD(P)H] large subunit (EC 1.7.1.4)): 1 of 11 genomes (BC2136)
- BC2132 (Siroheme synthase / Precorrin-2 oxidase (EC 1.3.1.76)): 1 of 11 genomes (BC2132)
- feoB (Ferrous iron uptake system protein B): 1 of 11 genomes (GK1848)
- BH0612 (Nitrate/nitrite transporter): 1 of 11 genomes (BH0612)
- nasD (Nitrite reductase [NAD(P)H] large subunit (EC 1.7.1.4)): 1 of 11 genomes (BH0613)
- nasC (Assimilatory nitrate reductase large subunit (EC:1.7.99.4)): 1 of 11 genomes (BH0615)
- BH0512 (Fe(3+) ions import ATP-binding protein): 1 of 11 genomes (BH0512)
- futB (Ferric iron ABC transporter, iron-binding protein): 1 of 11 genomes (BH0513)
- BH2619 (Siderophore related permease): 1 of 11 genomes (BH2619)
- Pjdr2_0481 (Hypothetical protein): 1 of 11 genomes (Pjdr2_0481)

Biological process: Iron homeostasis
Effector: Iron ion, (Fe2+)
Regulator family: FUR
